Rhodopin (cpd14601) in ModelSEED biochemistry

formula C40H58O, charge 0, mass 554.0; SMILES CC(C)=CCC/C(C)=C/C=C/C(C)=C/C=C/C(C)=C/C=C/C=C(C)/C=C/C=C(C)/C=C/C=C(\C)CCCC(C)(C)O; InChIKey CNYVJTJLUKKCGM-RGGGOQHISA-N

Synonyms: (6E,8E,10E,12E,14E,16E,18E,20E,22E,24E,26E)-2,6,10,14,19,23,27,31-octamethyldotriaconta-6,8,10,12,14,16,18,20,22,24,26,30-dodecaen-2-ol; 1,2-dihydro-1-hydroxy-psi,psi-carotene; 1,2-dihydro-1-hydroxylycopene; 1,2-dihydro-psi,psi-caroten-1-ol; 1-Hydroxy-1,2-dihydrolycopene; 1-Hydroxylycopene; 1-hydroxy-1,2-dihydrolycopene; 1-hydroxylycopene

KEGG C15870, C19795; MetaCyc CPD-11447; ChEBI 35331

Formed in:
- H2O + Lycopene <=> Rhodopin (rxn07350, EC 4.2.1.131)
- 2 H2 + 3,4-Dehydrorhodopin => 2 H+ + Rhodopin (rxn07351, EC 1.14.99.-)
- 1,1'-Dihydroxy-1,1',2,2'-tetrahydrolycopene <=> H2O + Rhodopin (rxn16632, EC 4.2.1.131)
Consumed in:
- S-Adenosyl-L-methionine + Rhodopin <=> S-Adenosyl-homocysteine + H+ + 3,4-Dihydroanhydrorhodovibrin (rxn07358, EC 2.1.1.210)
- Rhodopin => Rhodopinal (rxn07625)
- A + Rhodopin <=> AH2 + 3,4-Dehydrorhodopin (rxn15684, EC 1.3.99.27)
- Rhodopin + Acceptor <=> 1'-Hydroxy-gamma-carotene + Donor-H2 (rxn20997)
- Rhodopin + Acceptor <=> 3,4-Dehydrorhodopin + Donor-H2 (rxn22018, EC 1.3.99.27)
- Rhodopin => 1'-Hydroxy-gamma-carotene (rxn42260)
- Rhodopin + Sulfur-Acceptors <=> 2 H+ + 3,4-Dehydrorhodopin + Donor-H2 (rxn49978)